HMGB1-RAGE Inflammatory Pathway: Implications for Brain Injury-Induced Pulmonary Dysfunction
The HMGB1-RAGE Inflammatory Pathway: Implications for Brain Injury-Induced Pulmonary Dysfunction. Daniel J. Weber, et al. Antioxid Redox Signal. 2015 Dec 10;23(17):1316-1328. PMC4685484, F5

HMGB1-TLR4 binding and downstream activation. TLR4 has two distinct pathway choices, varying by the involvement of the MyD88 adaptor protein. Both pathway products are key to the inflammatory process. LPS, lipopolysaccharide; MyD88, myeloid differentiation primary response gene 88. To see this illustration in color, the reader is referred to the web version of this article at www.liebertpub.com/ars

Automatic matches of the figure's words to Homo sapiens gene names (unchecked): HMGB1, TLR4, TIRAP, MYD88, IRF3, IFNG, IRAK4
